Subunit: RNH1
Organism: Homo sapiens

Complexes listed under this subunit:
- RNASE2 x2, RNH1 x2 [PDB; PDB:2bex]
- RNASE1 x2, RNH1 x2 [PDB; PDB:2q4g, PDB:1z7x]
- Angiogenin-PRI complex: ANG x2, RNH1 x2 [CORUM, Compleat, PDB; PMID 3470787; PDB:1a4y]